HrcA regulon
Delftia acidovorans SPH-1, RegPrecise 3

Biological process: Heat shock response
Effector: Heat shock
Regulator family: HrcA
Regulator locus tag: Daci_5419
Regulog: HrcA - Comamonadaceae
Regulator type: Transcription factor
Regulation mode: repressor
Size: 3 genes in 2 operons
Method: comparative genomics reconstruction; positions are relative to the first gene's start codon

Regulated operons:
- rpoH. Site: TTAGCACTCGGTCATAACGAGTGCTAA at -57 (score 7). Genes: rpoH (Daci_1694): Heat shock response RNA polymerase sigma factor RpoH (Sigma 32).
- groS-groL. Site: TTAGCACTCGTTGGGCATGAGTGCTAA at -114 (score 7). Genes: groS (Daci_5660): Heat shock protein 60 family co-chaperone GroES; groL (Daci_5661): Heat shock protein 60 family chaperone GroEL.
